a 2-acyl-sn-glycero-3-phospho-D-myo-inositol (cpd40194) in ModelSEED biochemistry

formula C10H17O12PR, charge -1; SMILES *C(=O)O[C@H](CO)COP(=O)([O-])O[C@@H]1[C@H](O)[C@H](O)[C@@H](O)[C@H](O)[C@H]1O

Synonyms: 1-{[{[(2R)-2-(acyloxy)-2-hydroxypropyl]oxy}(hydroxy)phosphinato]oxy}-1D-myo-inositol; a 1-lysophosphatidyl-D-myo-inositol

MetaCyc 2-Acyl-1-lysophosphatidylinositols; ChEBI 64872

Formed in:
- H2O + L-1-phosphatidyl-inositols <=> Carboxylic acid + a 2-acyl-sn-glycero-3-phospho-D-myo-inositol (rxn50367)
- H2O + L-1-phosphatidyl-inositols <=> Fatty-Acids + a 2-acyl-sn-glycero-3-phospho-D-myo-inositol (rxn57216)
Consumed in:
- strcoa + a 2-acyl-sn-glycero-3-phospho-D-myo-inositol <=> CoA + 1-octadecanoyl-2-acyl-sn-glycero-3-phospho-1D-myo-inositol (rxn50178)
- an acyl-CoA + a 2-acyl-sn-glycero-3-phospho-D-myo-inositol <=> CoA + L-1-phosphatidyl-inositols (rxn50368)
- strcoa + a 2-acyl-sn-glycero-3-phospho-D-myo-inositol <=> CoA + 1-octadecanoyl-2-acyl-sn-glycero-3-phospho-(1D-myo-inositol) (rxn51830)